EC 4.2.3.118: 2-methylisoborneol synthase (BRENDA)
Reaction: (E)-2-methylgeranyl diphosphate + H2O = 2-methylisoborneol + diphosphate
Class: Lyases > Carbon-oxygen lyases > Acting on phosphates
Synonyms: 2-MIB cyclase, 2-MIB synthase, MIB synthase, MIBS, monoterpene cyclase, sco7700
KEGG pathways: Biosynthesis of secondary metabolites; Monoterpenoid biosynthesis
MetaCyc pathways: (4R)-carvone biosynthesis; 2-methylisoborneol biosynthesis; fenchol biosynthesis II; menthol biosynthesis; monoterpene biosynthesis; oleoresin monoterpene volatiles biosynthesis; perillyl aldehyde biosynthesis

Protein in Streptomyces coelicolor: SCO7700 (Q9F1Y6) [Wang 2008, Koeksal 2012, Koeksal 2013, Chou 2017, Kschowak 2018]
Reaction and mechanism in Streptomyces coelicolor: (E)-2-methylgeranyl diphosphate + H2O = 2-methylisoborneol + diphosphate (catalytic mechanism, overview) [Kschowak 2018]
Natural substrates and products in Streptomyces coelicolor: (E)-2-methylgeranyl diphosphate + H2O -> 2-methylisoborneol + diphosphate [Chou 2017, Kschowak 2018]
Substrates and products in Streptomyces coelicolor: (E)-2-methylgeranyl diphosphate + H2O -> 2-methylisoborneol + diphosphate (product: plus trace amounts of 2-methylbornene) [Wang 2008]; geranyl diphosphate + H2O -> limonene + diphosphate (product: products are 6% alpha-pinene, 23% beta-pinene , 32% limonene, 29% gamma-terpinene, and 120% delta-terpinene) [Wang 2008]; cyclization of (E)-2-methylgeranyl diphosphate most likely occurs by a mechanism closely resembling that established for the conversion of geranyl diphosphate to bornyl diphosphate, except that the penultimate bornyl cation is quenched on the exo face by water, analogous to the formation of fenchol, rather than by internal return of the diphosphate to the endo face [Wang 2008]; no substrate: farnesyl diphosphate, geranylgeranyl diphosphate [Wang 2008]; 2-fluorolinalyl diphosphate + H2O -> (1R)-(+)-camphor + HF + diphosphate (product: single cyclic product, obtained via the (4R)-alpha-2-fluoroterpinyl carbocation intermediate. The initially generated 2-fluoroisoborneol cyclization product is unstable and undergoes elimination of hydrogen fluoride to yield (1R)-(+)-camphor) [Koeksal 2013]; 2-methyllinalyl diphosphate + H2O -> 2-methylisoborneol + diphosphate (natural intermediate of the cyclization reaction) [Koeksal 2013]; 2-methylneryl diphosphate + H2O -> 2-methyllimonene [Chou 2017]
Metals and ions in Streptomyces coelicolor: Mg2+ (three Mg2+ ions are presumed to be required for the cyclization reaction) [Koeksal 2013]
KM in Streptomyces coelicolor: 0.0028 mM for geranyl diphosphate (pH 7.0, 30°C) [Wang 2008]; 0.026 mM for (E)-2-methylgeranyl diphosphate (pH 7.0, 30°C) [Wang 2008]; Michaelis-Menten steady-state kinetics [Chou 2017]; 0.018 mM for 2-methylneryl diphosphate (pH 6.7, 30°C) [Chou 2017]; 0.095 mM for (E)-2-methylgeranyl diphosphate (pH 6.7, 30°C) [Chou 2017]
kcat in Streptomyces coelicolor: 0.0003 s-1 for geranyl diphosphate (pH 7.0, 30°C) [Wang 2008]; 0.039 s-1 for (E)-2-methylgeranyl diphosphate (pH 7.0, 30°C) [Wang 2008]; 0.0046 s-1 for 2-methylneryl diphosphate (pH 6.7, 30°C) [Chou 2017]; 0.105 s-1 for (E)-2-methylgeranyl diphosphate (pH 6.7, 30°C) [Chou 2017]
kcat/KM in Streptomyces coelicolor: 0.256 mM-1 s-1 for 2-methylneryl diphosphate (pH 6.7, 30°C) [Chou 2017]; 1.105 mM-1 s-1 for (E)-2-methylgeranyl diphosphate (pH 6.7, 30°C) [Chou 2017]
Function in Streptomyces coelicolor: physiological function (2-methylisoborneol (2-MIB) has a muddy smell with a low odor and flavor threshold and is a contaminant of drinking water, wine and fish. Moreover it is related to the musty-earthy aroma in camembert and brie) [Kschowak 2018]
Variants in Streptomyces coelicolor: usage of Escherichia coli strain MG1655 and derivatives for heterologous production of different C11-terpene synthases together with the GPP methyltransferase and the mevalonate pathway enzymes, 35 different C11-terpenes can be produced, overview [Kschowak 2018]
Subunits in Streptomyces coelicolor: x * 49937, MALDI-TOF [Wang 2008]; multimer (x * 47000, calculated) [Koeksal 2012]
Molecular weight in Streptomyces coelicolor: 49937 Da (x * 49937, MALDI-TOF) [Wang 2008]; 47000 Da (x * 47000, calculated) [Koeksal 2012]; 80000-90000 Da (gel filtration) [Koeksal 2012]; 150000 Da (PAGE) [Koeksal 2012]
pH optimum in Streptomyces coelicolor: 6.7 (assay at) [Chou 2017]
Temperature optimum in Streptomyces coelicolor: 30 °C (assay at) [Chou 2017]
Crystal structure in Streptomyces coelicolor: in complex with substrate analogues geranyl-S-thiolodiphosphate and 2-fluorogeranyl diphosphate at 1.80 and 1.95 A resolution, respectively. MIBS adopts the tertiary structure of a class I terpenoid cyclase. The dimeric quaternary structure is different, the active sites in the MIBS dimer are oriented in parallel fashion and the dimer interface in MIBS is formed by helices D1, D2 [Koeksal 2012]; in unliganded state and in complex with two Mg2+ ions and 2-fluoroneryl diphosphate at 1.85 and 2.00 A resolution, respectively. Cocrystallization with the fluorinated analogue of the tertiary allylic diphosphate intermediate, 2-fluorolinalyl diphosphate yields the crystal structure of the complex with the primary allylic diphosphate, 2-fluoroneryl diphosphate. The crystalline enzyme active site remains partially open, presumably due to the binding of only two Mg2+ ions [Koeksal 2013]
Cloning in Streptomyces coelicolor: expression in Escherichia coli [Wang 2008, Koeksal 2012]; gene sco7700, recombinant overexpression of His-tagged enzyme [Chou 2017]
Purification in Streptomyces coelicolor: recombinant protein [Wang 2008]; recombinant His-tagged enzyme by nickel affinity chromatography [Chou 2017]
Names used in Streptomyces coelicolor: MIBS [Koeksal 2012, Chou 2017]; sco7700 [Chou 2017]; 2-MIB synthase [Kschowak 2018]; MIBSg [Kschowak 2018]

Protein in Streptomyces griseus subsp. griseus: Q9F1V8 [Kschowak 2018]
Reaction and mechanism in Streptomyces griseus subsp. griseus: (E)-2-methylgeranyl diphosphate + H2O = 2-methylisoborneol + diphosphate (catalytic mechanism, overview) [Kschowak 2018]
Natural substrates and products in Streptomyces griseus subsp. griseus: (E)-2-methylgeranyl diphosphate + H2O -> 2-methylisoborneol + diphosphate [Kschowak 2018]
Function in Streptomyces griseus subsp. griseus: physiological function (2-methylisoborneol (2-MIB) has a muddy smell with a low odor and flavor threshold and is a contaminant of drinking water, wine and fish. Moreover it is related to the musty-earthy aroma in camembert and brie) [Kschowak 2018]
Variants in Streptomyces griseus subsp. griseus: usage of Escherichia coli strain MG1655 and derivatives for heterologous production of different C11-terpene synthases together with the GPP methyltransferase and the mevalonate pathway enzymes, 35 different C11-terpenes can be produced, overview [Kschowak 2018]
Names used in Streptomyces griseus subsp. griseus: 2-MIB synthase [Kschowak 2018]; MIBSg [Kschowak 2018]

Protein in Oscillatoria sp. 327/2: A0A0A7HMM5 (isolated from freshwater) [Suurnaekki 2015]
Natural substrates and products in Oscillatoria sp. 327/2: (E)-2-methylgeranyl diphosphate + H2O -> 2-methylisoborneol + diphosphate [Suurnaekki 2015]
Substrates and products in Oscillatoria sp. 327/2: GC-MS analysis for product identification and quantification [Suurnaekki 2015]
Function in Oscillatoria sp. 327/2: physiological function (geosmin and 2-methylisoborneol (MIB) are muddy/earthy off-flavor metabolites produced by a range of bacteria. Cyanobacteria are the major producers of the volatile metabolites geosmin and MIB which produce taste and odor problems in drinking water and fish worldwide) [Suurnaekki 2015]
Cloning in Oscillatoria sp. 327/2: gene mib, DNA and amino acid sequence determination and analysis, genomic screening for 2-MIB synthase in diverse cyanobacterial species and strains by PCR with primer pair MIB3313F/MIB4226R or 3324F/MIB4226R, sequence comparisons and phylogenetic analysis and tree [Suurnaekki 2015]
Names used in Oscillatoria sp. 327/2: MIB synthase [Suurnaekki 2015]

Protein in Planktothrix sp. 328: A0A0A7HKJ5 (isolated from an aquarium) [Suurnaekki 2015]
Natural substrates and products in Planktothrix sp. 328: (E)-2-methylgeranyl diphosphate + H2O -> 2-methylisoborneol + diphosphate [Suurnaekki 2015]
Substrates and products in Planktothrix sp. 328: GC-MS analysis for product identification and quantification [Suurnaekki 2015]
Function in Planktothrix sp. 328: physiological function (geosmin and 2-methylisoborneol (MIB) are muddy/earthy off-flavor metabolites produced by a range of bacteria. Cyanobacteria are the major producers of the volatile metabolites geosmin and MIB which produce taste and odor problems in drinking water and fish worldwide) [Suurnaekki 2015]
Cloning in Planktothrix sp. 328: gene mib, DNA and amino acid sequence determination and analysis, genomic screening for 2-MIB synthase in diverse cyanobacterial species and strains by PCR with primer pair MIB3313F/MIB4226R or 3324F/MIB4226R, sequence comparisons and phylogenetic analysis and tree [Suurnaekki 2015]
Names used in Planktothrix sp. 328: MIB synthase [Suurnaekki 2015]

Protein in Pseudanabaena limnetica: E9NH28 [Giglio 2010]
Substrates and products in Pseudanabaena limnetica: (E)-2-methylgeranyl diphosphate + H2O -> 2-methylisoborneol + diphosphate (product: major reaction product) [Giglio 2010]
kcat/KM in Pseudanabaena limnetica: 1.45 mM-1 s-1 for (E)-2-methylgeranyl diphosphate (temperature not specified in the publication, pH not specified in the publication) [Giglio 2010]
Function in Pseudanabaena limnetica: physiological function (biosynthesis of 2-methylisoborneol in cyanobacteria is a result of 2 key reactions, a S-adenosylmethionine-dependent methylation of the monoterpene precursor geranyl diphosphate to 2-methylgeranyl diphosphate catalyzed by geranyl diphosphate 2-methyltransferase, and further cyclization of 2-methylgeranyl diphosphate to 2-methylisoborneol catalyzed by 2-methylisoborneol synthase as part of a 2-methylisoborneol operon) [Giglio 2010]
Names used in Pseudanabaena limnetica: MIBS [Giglio 2010]

Protein in Planktothricoides raciborskii: G0YUP5 (two adjacent genes, SAM-dependent methyltransferanse gene and monoterpene cyclase gene, are responsible for geranyl diphosphate methylation and subsequent cyclization to 2-methylisoborneol in cyanobacteria) [Wang 2011]
Substrates and products in Planktothricoides raciborskii: (E)-2-methylgeranyl diphosphate + H2O -> 2-methylisoborneol + diphosphate [Wang 2011]
Expression in Planktothricoides raciborskii: light is a crucial, but not the only, active regulatory factor for the transcription of 2-methylisoborneol synthesis genes. Under low light, there is a 30% increase in the transcription of methyltransferase and a 60% increase in methylisoborneol synthase transcription compared to controls within 312 h. Under high light intensity, however, transcription of these two genes decreases by 30% and 50%, respectively. Expression of both genes is inhibited when bacteria are cultured in the dark at 25°C for 72 h [Wang 2011]
Names used in Planktothricoides raciborskii: monoterpene cyclase [Wang 2011]

Protein in Pseudanabaena sp.: G0YUP1 (two adjacent genes, SAM-dependent methyltransferanse gene and monoterpene cyclase gene, are responsible for geranyl diphosphate methylation and subsequent cyclization to 2-methylisoborneol in cyanobacteria) [Wang 2011]
Substrates and products in Pseudanabaena sp.: (E)-2-methylgeranyl diphosphate + H2O -> 2-methylisoborneol + diphosphate [Wang 2011]
Expression in Pseudanabaena sp.: light is a crucial, but not the only, active regulatory factor for the transcription of 2-methylisoborneol synthesis genes. Under low light, there is a 30% increase in the transcription of methyltransferase and a 60% increase in methylisoborneol synthase transcription compared to controls within 312 h. Under high light intensity, however, transcription of these two genes decreases by 30% and 50%, respectively. Expression of both genes is inhibited when bacteria are cultured in the dark at 25°C for 72 h [Wang 2011]
Names used in Pseudanabaena sp.: monoterpene cyclase [Wang 2011]

Protein in Pseudanabaena galeata: pgmtc (U6C722) [Kakimoto 2014]
Expression in Pseudanabaena galeata: down-regulated (the expression level decreases at 4°C, compared with at 20°C) [Kakimoto 2014]; up-regulated (the expression level increases at 30°C, compared with at 20°C) [Kakimoto 2014]
Application in Pseudanabaena galeata: nutrition (2-methylisoborneol produced by cyanobacteria,, causes an unpleasant taste and odor in tap water. Bacterial cultures show higher accumulation of 2-methylisoborneol at 30°C than at 4°C or 20°C after 24 h of culture) [Kakimoto 2014]

Protein in Streptomyces coelicolor A3(2): SCO7700 (Q9F1Y6) [Koeksal 2013]
Substrates and products in Streptomyces coelicolor A3(2): 2-fluorolinalyl diphosphate + H2O -> (1R)-(+)-camphor + HF + diphosphate (product: single cyclic product, obtained via the (4R)-alpha-2-fluoroterpinyl carbocation intermediate. The initially generated 2-fluoroisoborneol cyclization product is unstable and undergoes elimination of hydrogen fluoride to yield (1R)-(+)-camphor) [Koeksal 2013]; 2-methyllinalyl diphosphate + H2O -> 2-methylisoborneol + diphosphate (natural intermediate of the cyclization reaction) [Koeksal 2013]

Protein in Streptomyces coelicolor ATCC BAA-471 / A3(2) / M145: SCO7700 (Q9F1Y6) [Chou 2017, Kschowak 2018]
Natural substrates and products in Streptomyces coelicolor ATCC BAA-471 / A3(2) / M145: (E)-2-methylgeranyl diphosphate + H2O -> 2-methylisoborneol + diphosphate [Chou 2017, Kschowak 2018]
Substrates and products in Streptomyces coelicolor ATCC BAA-471 / A3(2) / M145: 2-methylneryl diphosphate + H2O -> 2-methyllimonene [Chou 2017]

Protein in Pseudanabaena limnetica Castaic Lake: E9NH28 [Giglio 2010]
Substrates and products in Pseudanabaena limnetica Castaic Lake: (E)-2-methylgeranyl diphosphate + H2O -> 2-methylisoborneol + diphosphate (product: major reaction product) [Giglio 2010]

Protein in Pseudanabaena sp. dqh15: G0YUP1 (two adjacent genes, SAM-dependent methyltransferanse gene and monoterpene cyclase gene, are responsible for geranyl diphosphate methylation and subsequent cyclization to 2-methylisoborneol in cyanobacteria) [Wang 2011]
Substrates and products in Pseudanabaena sp. dqh15: (E)-2-methylgeranyl diphosphate + H2O -> 2-methylisoborneol + diphosphate [Wang 2011]

References:
[Giglio 2010] Giglio, S.; Chou, W.K.; Ikeda, H.; Cane, D.E.; Monis, P.T. Biosynthesis of 2-methylisoborneol in cyanobacteria (2010), Environ. Sci. Technol., 45, 992-998.
[Wang 2008] Wang, C.M.; Cane, D.E. Biochemistry and molecular genetics of the biosynthesis of the earthy odorant methylisoborneol in Streptomyces coelicolor (2008), J. Am. Chem. Soc., 130, 8908-8909.
[Wang 2011] Wang, Z.; Xu, Y.; Shao, J.; Wang, J.; Li, R. Genes associated with 2-methylisoborneol biosynthesis in cyanobacteria: isolation, characterization, and expression in response to light (2011), PLoS One, 6, e18665.
[Koeksal 2012] Koeksal, M.; Chou, W.K.; Cane, D.E.; Christianson, D.W. Structure of 2-methylisoborneol synthase from Streptomyces coelicolor and implications for the cyclization of a noncanonical C-methylated monoterpenoid substrate (2012), Biochemistry, 51, 3011-3020.
[Koeksal 2013] Koeksal, M.; Chou, W.K.; Cane, D.E.; Christianson, D.W. Unexpected reactivity of 2-fluorolinalyl diphosphate in the active site of crystalline 2-methylisoborneol synthase (2013), Biochemistry, 52, 5247-5255.
[Kakimoto 2014] Kakimoto, M.; Ishikawa, T.; Miyagi, A.; Saito, K.; Miyazaki, M.; Asaeda, T.; Yamaguchi, M.; Uchimiya, H.; Kawai-Yamada, M. Culture temperature affects gene expression and metabolic pathways in the 2-methylisoborneol-producing cyanobacterium Pseudanabaena galeata (2014), J. Plant Physiol., 171, 292-300.
[Chou 2017] Chou, W.K.; Gould, C.A.; Cane, D.E. Incubation of 2-methylisoborneol synthase with the intermediate analog 2-methylneryl diphosphate (2017), J. Antibiot., 70, 625-631 .
[Kschowak 2018] Kschowak, M.J.; Wortmann, H.; Dickschat, J.S.; Schrader, J.; Buchhaupt, M. Heterologous expression of 2-methylisoborneol / 2 methylenebornane biosynthesis genes in Escherichia coli yields novel C11-terpenes (2018), PLoS ONE, 13, e0196082 .
[Suurnaekki 2015] Suurnaekki, S.; Gomez-Saez, G.; Rantala-Ylinen, A.; Jokela, J.; Fewer, D.; Sivonen, K. Identification of geosmin and 2-methylisoborneol in cyanobacteria and molecular detection methods for the producers of these compounds (2015), Water Res., 68, 56-66 .